MNXR156448: Exchange of Kinetensin 4-8

Reaction: D-Arginyl-L-histidyl-D-prolyl-D-tyrosyl-L-phenylalanine (MNXM744508) [side 1] = D-Arginyl-L-histidyl-D-prolyl-D-tyrosyl-L-phenylalanine (MNXM744508) [side 2]
Mass and charge balanced. Transport between compartments.
Compounds:
- D-Arginyl-L-histidyl-D-prolyl-D-tyrosyl-L-phenylalanine (MNXM744508; chebi:177829), C35H46N10O7, charge 0, SMILES NC(N)=NCCC[C@@H](N)C(=O)N[C@@H](CC1=CN=CN1)C(=O)N1CCC[C@@H]1C(=O)N[C@H](CC1=CC=C(O)C=C1)C(=O)N[C@@H](CC1=CC=CC=C1)C(=O)O

The same reaction in each source database:
- BiGG EX_CE5791_e (Exchange of Kinetensin 4-8): Kinetensin 4-8 [model boundary] = Kinetensin 4-8 [extracellular]
